Drug: Magnesium phosphate (USP)
KEGG drug D04836
Also called: Magnesium phosphate pentahydrate

## Properties
* Formula: 2PO4. 3Mg. 5H2O
* Exact mass: 351.9148
* Mol weight: 352.94

## Efficacy
* Antacid

## Class
* Gastrointestinal agent
* DG01975  Agents for peptic ulcer
* DG01954  Antacid

## Classification
* Anatomical Therapeutic Chemical (ATC) classification > B BLOOD AND BLOOD FORMING ORGANS > B05 BLOOD SUBSTITUTES AND PERFUSION SOLUTIONS > B05X I.V. SOLUTION ADDITIVES > B05XA Electrolyte solutions > B05XA10 Magnesium phosphate
* Drug groups > Gastrointestinal agent > DG01975  Agents for peptic ulcer > DG01954  Antacid

## Comment
* ATC code: B05XA10

## Cross-references
* CAS: 10233-87-1
* PubChem: 47206622
* LigandBox: D04836
